Drug: Gadoxetic acid (INN)
KEGG drug D08008

[Properties]
Formula: C23H28N3O11. 2H. Gd
Exact mass: 682.1121
Mol weight: 681.75

[Efficacy]
Diagnostic aid (contrast medium)

[Classification]
Anatomical Therapeutic Chemical (ATC) classification > V VARIOUS > V08 CONTRAST MEDIA > V08C MAGNETIC RESONANCE IMAGING CONTRAST MEDIA > V08CA Paramagnetic contrast media > V08CA10 Gadoxetic acid

[Comment]
ATC code: V08CA10
Chemical structure group: DG01187
Product (DG01187): D04288<JP/US>

[Cross-references]
CAS: 135326-11-3
PubChem: 96024701
LigandBox: D08008
NIKKAJI: J2.293.383C
